Ligand: Adenine
Organism: Homo sapiens

Receptors in cell-cell communication lists:
ACVR2B (Activin receptor type-2B): listed by MetaLinksDB; metabolite binding; score 800
P2RY1 (P2Y purinoceptor 1): listed by MetaLinksDB; metabolite activation; score 931
SLC28A3 (Solute carrier family 28 member 3): listed by MEBOCOST; metabolite transporter; PMID 33972798
SLC29A2 (Equilibrative nucleoside transporter 2): listed by MEBOCOST; metabolite transporter
SLC29A3 (Equilibrative nucleoside transporter 3): listed by MEBOCOST; metabolite transporter; PMID 33972798
SLC35F5 (Solute carrier family 35 member F5): listed by MEBOCOST; metabolite transporter; PMID 33972798